Curated chemical-gene interactions, Comparative Toxicogenomics Database
Organism: Rattus norvegicus

The compound results in increased expression of protein:
- Cdkn1b, Map2, Tubb3 (PMID 19272428)
- Cav1, Cav3 (PMID 15560787)
- Skil, Smad7 (PMID 23590892)
- Bcl2 (PMID 12714668)
- Plin2 (PMID 16489205)
- Tfrc (PMID 17551831)

The compound results in increased expression of mRNA:
- Map2, Neurod1, Neurog1 (PMID 19272428)
- Gdnf (PMID 28797567)
- Plin2 (PMID 16489205)
- Ucp2 (PMID 11341955)

The compound results in decreased expression of mRNA:
- Apoa1 (PMID 7556148)
- Ccnd1 (PMID 15560787)
- Hes1 (PMID 19272428)

The compound results in increased activity of protein:
- Casp3, Casp8 (PMID 23523905)

The compound results in increased secretion of protein:
- Gdnf (PMID 28797567)
- Il6 (PMID 23523905)

The compound results in decreased expression of protein:
- Hes1 (PMID 19272428)
- Tgfb1 (PMID 23523905)

The compound results in increased phosphorylation of protein:
- Mapk1, Mapk3 (PMID 28797567)

The compound affects the localization of protein:
- Cycs (PMID 23523905)

The compound affects the expression of mRNA:
- Ptafr (PMID 17515866)

The compound results in decreased phosphorylation of protein:
- Rb1 (PMID 15560787)

The compound binds to protein:
- Trpv1 (PMID 17038422)

Interactions in context:
- the compound inhibits the reaction [Ethanol results in increased expression of AQP4 protein] (PMID 25029343)
- the compound inhibits the reaction [Paraquat results in increased expression of BAX protein] (PMID 12714668)
- the compound inhibits the reaction [Cadmium Chloride results in decreased expression of BCL2 protein] (PMID 34405727)
- the compound inhibits the reaction [Paraquat results in decreased expression of BCL2 protein] (PMID 12714668)
- [MECP2 protein affects the susceptibility to the compound] which affects the expression of BDNF mRNA (PMID 35174922)
- [the compound co-treated with Rotenone] results in increased expression of CAT mRNA (PMID 33279658)
- CYP2A1 protein results in increased metabolism of the compound (PMID 33279658)
- CYP2C11 protein results in increased metabolism of the compound (PMID 33279658)
- CYP2C13 protein results in increased metabolism of the compound (PMID 33279658)
- CYP2C23 protein results in increased metabolism of the compound (PMID 33279658)
- CYP2E1 protein results in increased metabolism of the compound (PMID 33279658)
- CYP4A2 protein results in increased metabolism of the compound (PMID 33279658)
- CYP4F1 protein results in increased metabolism of the compound (PMID 33279658)
- bisindolylmaleimide I inhibits the reaction [the compound results in increased expression of GDNF mRNA] (PMID 28797567)
- bisindolylmaleimide I inhibits the reaction [the compound results in increased secretion of GDNF protein] (PMID 28797567)
- PD 173074 inhibits the reaction [the compound results in increased expression of GDNF mRNA] (PMID 28797567)
- PD 173074 inhibits the reaction [the compound results in increased secretion of GDNF protein] (PMID 28797567)
- U 0126 inhibits the reaction [the compound results in increased expression of GDNF mRNA] (PMID 28797567)
- U 0126 inhibits the reaction [the compound results in increased secretion of GDNF protein] (PMID 28797567)
- bisindolylmaleimide I inhibits the reaction [the compound results in increased phosphorylation of MAPK1 protein] (PMID 28797567)
- the compound inhibits the reaction [Phenylephrine results in increased phosphorylation of and affects the localization of MAPK1 protein] (PMID 15258898)
- PD 173074 inhibits the reaction [the compound results in increased phosphorylation of MAPK1 protein] (PMID 28797567)
- bisindolylmaleimide I inhibits the reaction [the compound results in increased phosphorylation of MAPK3 protein] (PMID 28797567)
- the compound inhibits the reaction [Phenylephrine results in increased phosphorylation of and affects the localization of MAPK3 protein] (PMID 15258898)
- PD 173074 inhibits the reaction [the compound results in increased phosphorylation of MAPK3 protein] (PMID 28797567)
- the compound affects the reaction [MECP2 protein affects the expression of MECP2 mRNA] (PMID 35174922, 35174922)
- the compound affects the reaction [MECP2 protein affects the expression of MECP2 protein] (PMID 35174922)
- the compound affects the reaction [MECP2 protein affects the expression of UQCRC1 mRNA] (PMID 35174922)
- MECP2 protein affects the susceptibility to the compound (PMID 35174922)
- [MECP2 protein affects the susceptibility to the compound] which affects the expression of NDUFV2 protein (PMID 35174922)
- 1-trifluoromethoxyphenyl-3-(1-propionylpiperidine-4-yl)urea inhibits the reaction [[the compound co-treated with Rotenone] results in increased expression of NFE2L2 protein] (PMID 33279658)
- [the compound co-treated with Rotenone] results in increased expression of NFE2L2 protein (PMID 33279658)
- the compound inhibits the reaction [Cadmium Chloride results in increased activity of NFE2L2 protein] (PMID 34405727)
- the compound inhibits the reaction [Cadmium Chloride results in increased expression of and results in increased activity of NFE2L2 protein] (PMID 34405727)
- NGF protein inhibits the reaction [the compound results in increased expression of TFRC protein] (PMID 17551831)
- the compound inhibits the reaction [Phenylephrine affects the expression of NPPA protein] (PMID 15258898)
- the compound inhibits the reaction [Ethanol results in increased expression of PARP1 protein] (PMID 25029343)
- the compound inhibits the reaction [Ethanol results in increased expression of PLA2G2A protein] (PMID 25029343)
- the compound inhibits the reaction [Ethanol results in increased expression of and results in increased phosphorylation of PLA2G4A protein] (PMID 25029343)
- [the compound co-treated with Arachidonic Acid] affects the expression of PTAFR mRNA (PMID 17515866)
- the compound inhibits the reaction [1-O-hexadecyl-2-N-methylcarbamylphosphatidylcholine results in increased expression of PTAFR mRNA] (PMID 17515866)
- the compound inhibits the reaction [Dimethoate results in increased expression of PTGS2 protein] (PMID 22476691)
- the compound inhibits the reaction [Phenylephrine results in increased phosphorylation of RAF1 protein] (PMID 15258898)
- 1-trifluoromethoxyphenyl-3-(1-propionylpiperidine-4-yl)urea inhibits the reaction [[the compound co-treated with Rotenone] results in increased expression of SOD1 mRNA] (PMID 33279658)
- [the compound co-treated with Rotenone] results in increased expression of SOD1 mRNA (PMID 33279658)
- the compound inhibits the reaction [Paraquat results in increased expression of TGFB1 mRNA] (PMID 23590892)
- 1-trifluoromethoxyphenyl-3-(1-propionylpiperidine-4-yl)urea inhibits the reaction [the compound inhibits the reaction [Rotenone results in decreased expression of TH protein]] (PMID 33279658)
- the compound inhibits the reaction [Rotenone results in decreased expression of TH protein] (PMID 33279658)
- [the compound co-treated with Arachidonic Acid] affects the expression of TLR4 mRNA (PMID 17515866)
- the compound inhibits the reaction [1-O-hexadecyl-2-N-methylcarbamylphosphatidylcholine results in increased expression of TLR4 mRNA] (PMID 17515866)
- capsazepine inhibits the reaction [[the compound co-treated with Phorbol 12,13-Dibutyrate] results in increased activity of TRPV1 protein modified form] (PMID 17038422)
- the compound binds to and results in increased activity of TRPV1 protein (PMID 17038422)
- [the compound co-treated with Phorbol 12,13-Dibutyrate] results in increased activity of TRPV1 protein modified form (PMID 17038422)
- the compound inhibits the reaction [resiniferatoxin binds to and results in increased activity of TRPV1 protein] (PMID 17038422)
- the compound promotes the reaction [Capsaicin results in increased activity of TRPV1 protein] (PMID 17038422)
- Linolenic Acids promotes the reaction [[the compound co-treated with Phorbol 12,13-Dibutyrate] results in increased activity of TRPV1 protein modified form] (PMID 17038422)

Effects on cell and tissue processes:
- Dimethoate inhibits the reaction [the compound results in increased 17-beta-hydroxysteroid dehydrogenase (NADP+) activity], in Testis, Leydig Cells (PMID 22476691)
- the compound results in increased 17-beta-hydroxysteroid dehydrogenase (NADP+) activity, in Testis, Leydig Cells (PMID 22476691)
- the compound inhibits the reaction [Paraquat results in increased 4-hydroxyproline metabolic process], in Lung (PMID 23590892)
- the compound affects activation of cysteine-type endopeptidase activity involved in apoptotic process, in Heart, Myoblasts, Cell Line (PMID 23523905)
- the compound inhibits the reaction [Benzo(a)pyrene results in increased apoptotic process], in Liver, Epithelial Cells, Cell Line (PMID 24246761)
- [the compound co-treated with Dimethoate] affects arachidonic acid metabolic process, in Testis, Leydig Cells, Mitochondria (PMID 22476691)
- the compound inhibits the reaction [Estradiol results in increased cell population proliferation], in Myocytes, Smooth Muscle, Cell Line (PMID 12649180)
- the compound affects the reaction [[MECP2 protein affects cellular calcium ion homeostasis] which affects the abundance of Calcium], in Astrocytes, Cells, Cultured, Intracellular Space (PMID 35174922)
- [MECP2 protein affects the susceptibility to the compound] which affects cellular metabolic process, in Astrocytes, Cells, Cultured (PMID 35174922)
- [Dimethoate co-treated with the compound] results in decreased cholesterol biosynthetic process, in Testis, Leydig Cells, Mitochondria (PMID 22476691)
- eleostearic acid inhibits the reaction [[sodium arsenite affects fatty acid homeostasis] which results in decreased abundance of the compound], in Kidney (PMID 23422533)
- [Fat Substitutes results in decreased fatty acid homeostasis] which results in decreased abundance of the compound, in Corpus Striatum (PMID 33359558)
- punicic acid inhibits the reaction [[sodium arsenite affects fatty acid homeostasis] which results in decreased abundance of the compound], in Kidney (PMID 23422533)
- [sodium arsenite affects fatty acid homeostasis] which results in decreased abundance of the compound, in Kidney (PMID 23422533)
- [Acrylamide affects fatty acid metabolic process] which results in decreased abundance of the compound, in Serum (PMID 29658313)
- [colistinmethanesulfonic acid affects fatty acid metabolic process] which results in increased abundance of the compound, in Kidney (PMID 35189178)
- [Dietary Fats analog results in increased fatty acid metabolic process] which results in decreased abundance of the compound, in Hippocampus (PMID 28528080)
- Fatty Acids, Omega-3 inhibits the reaction [[[Folic Acid co-treated with Vitamin B 12 deficiency] affects fatty acid metabolic process] which results in decreased abundance of the compound], in Liver (PMID 22133376)
- Fatty Acids, Omega-3 inhibits the reaction [[Vitamin B 12 deficiency affects fatty acid metabolic process] which results in decreased abundance of the compound], in Liver (PMID 22133376)
- [[Folic Acid co-treated with Vitamin B 12 deficiency] affects fatty acid metabolic process] which results in decreased abundance of the compound, in Liver (PMID 22133376)
- [Genistein affects fatty acid metabolic process] which results in decreased abundance of the compound, in Plasma (PMID 39954026)
- [Vitamin B 12 deficiency affects fatty acid metabolic process] which results in decreased abundance of the compound, in Liver (PMID 22133376)
- the compound inhibits the reaction [[Cadmium Chloride affects glutathione metabolic process] which results in decreased abundance of Glutathione], in Hippocampus (PMID 34405727)
- the compound results in increased inflammatory response, in Heart, Myoblasts, Cell Line (PMID 23523905)
- [the compound co-treated with NGF protein] results in increased iron import into cell, in PC12 Cells (PMID 17551831)
- 1-trifluoromethoxyphenyl-3-(1-propionylpiperidine-4-yl)urea inhibits the reaction [the compound inhibits the reaction [[Rotenone affects lipid catabolic process] which results in increased abundance of Thiobarbituric Acid Reactive Substances]], in Corpus Striatum (PMID 33279658)
- the compound inhibits the reaction [Dimethoate results in increased lipid catabolic process], in Testis, Leydig Cells, Mitochondria (PMID 22476691)
- the compound inhibits the reaction [[Rotenone affects lipid catabolic process] which results in increased abundance of Thiobarbituric Acid Reactive Substances], in Corpus Striatum (PMID 33279658)
- the compound results in decreased lipid catabolic process, in Testis, Leydig Cells, Mitochondria (PMID 22476691)
- [daidzein affects lipid metabolic process] which results in decreased abundance of the compound, in Plasma (PMID 39954026)
- the compound inhibits the reaction [[Cadmium Chloride results in increased lipid oxidation] which results in increased abundance of Malondialdehyde], in Hippocampus (PMID 34405727)
- 1-trifluoromethoxyphenyl-3-(1-propionylpiperidine-4-yl)urea inhibits the reaction [the compound inhibits the reaction [Rotenone results in decreased locomotion involved in locomotory behavior]] (PMID 33279658)
- the compound inhibits the reaction [Rotenone results in decreased locomotion involved in locomotory behavior] (PMID 33279658)
- [[the compound co-treated with ferrous sulfate] results in increased membrane lipid catabolic process] which results in increased abundance of Thiobarbituric Acid Reactive Substances, in PC12 Cells (PMID 17551831)
- the compound promotes the reaction [Paraquat results in increased membrane lipid catabolic process], in Hepatocytes, Cells, Cultured (PMID 7616398)
- Hydrogen Peroxide inhibits the reaction [[[the compound co-treated with ferrous sulfate] results in increased membrane lipid catabolic process] which results in increased abundance of Thiobarbituric Acid Reactive Substances], in PC12 Cells (PMID 17551831)
- the compound inhibits the reaction [Cadmium Chloride affects memory] (PMID 34405727)
- [Plant Extracts affects metabolic process] which results in increased abundance of the compound, in Serum (PMID 34089294)
- the compound inhibits the reaction [Cadmium Chloride results in increased necrotic cell death], in Hippocampus (PMID 34405727)
- the compound affects negative regulation of mitochondrial membrane potential, in Heart, Myoblasts, Cell Line (PMID 23523905)
- the compound results in increased negative regulation of mitotic cell cycle, in Neural Stem Cells, Cells, Cultured (PMID 19272428)
- the compound affects negative regulation of transforming growth factor beta production, in Heart, Myoblasts, Cell Line (PMID 23523905)
- the compound results in increased neuron differentiation, in Neural Stem Cells, Cells, Cultured (PMID 19272428)
- the compound inhibits the reaction [Ethanol results in increased peptidyl-tyrosine modification], in Hippocampus, Entorhinal Cortex (PMID 25029343)
- the compound inhibits the reaction [[Ethanol results in increased protein oxidation] which results in increased peptidyl-tyrosine modification], in Hippocampus, Entorhinal Cortex (PMID 25029343)
- [Dimethoate co-treated with the compound] results in decreased phospholipase A2 activity, in Testis, Leydig Cells (PMID 22476691)
- the compound results in decreased phospholipase A2 activity, in Testis, Leydig Cells (PMID 22476691)
- the compound affects positive regulation of apoptotic process, in Heart, Myoblasts, Cell Line (PMID 23523905)
- [the compound co-treated with ferrous sulfate] results in increased positive regulation of apoptotic process, in PC12 Cells (PMID 17551831)
- NGF protein inhibits the reaction [[the compound co-treated with ferrous sulfate] results in increased positive regulation of apoptotic process], in PC12 Cells (PMID 17551831)
- the compound affects positive regulation of interleukin-6 production, in Heart, Myoblasts, Cell Line (PMID 23523905)
- the compound affects positive regulation of release of cytochrome c from mitochondria, in Heart, Myoblasts, Cell Line (PMID 23523905)
- the compound inhibits the reaction [Paraquat affects positive regulation of transforming growth factor beta1 production], in Lung (PMID 23590892)
- [Dimethoate co-treated with the compound] results in decreased prostaglandin biosynthetic process, in Testis, Leydig Cells (PMID 22476691)
- the compound results in decreased prostaglandin biosynthetic process, in Testis, Leydig Cells (PMID 22476691)
- the compound inhibits the reaction [Ethanol results in increased protein oxidation], in Hippocampus, Entorhinal Cortex (PMID 25029343)
- the compound inhibits the reaction [[Cadmium Chloride results in increased reactive oxygen species metabolic process] which results in increased abundance of Reactive Oxygen Species], in Hippocampus (PMID 34405727)
- [lard affects regulation of fatty acid metabolic process] which affects the abundance of the compound, in Mammary Glands, Animal (PMID 26115784)
- [Cisplatin affects regulation of metabolic process] which results in decreased abundance of the compound, in Kidney (PMID 31926187)
- [Cisplatin affects regulation of metabolic process] which results in increased abundance of the compound, in Urine (PMID 31926187)
- [Soot affects regulation of metabolic process] which results in increased abundance of the compound, in Serum (PMID 31437482)
- the compound inhibits the reaction [[Cadmium Chloride affects resolvin biosynthetic process] which results in decreased abundance of resolvin D1], in Hippocampus (PMID 34405727)
- Dimethoate inhibits the reaction [the compound results in increased steroid delta-isomerase activity], in Testis, Leydig Cells (PMID 22476691)
- the compound results in increased steroid delta-isomerase activity, in Testis, Leydig Cells (PMID 22476691)
- [ammonium 2,3,3,3-tetrafluoro-2-(heptafluoropropoxy)-propanoate affects steroid metabolic process] which results in decreased abundance of the compound, in Liver (PMID 38583503)
- the compound affects the reaction [MECP2 protein affects succinate dehydrogenase (ubiquinone) activity], in Astrocytes, Cells, Cultured (PMID 35174922)
- the compound results in decreased testosterone biosynthetic process, in Testis, Leydig Cells (PMID 22476691)
- the compound affects the reaction [MECP2 protein affects ubiquinol-cytochrome-c reductase activity], in Astrocytes, Cells, Cultured (PMID 35174922)
- [Cadmium Chloride affects unsaturated fatty acid biosynthetic process] which results in decreased abundance of the compound, in Hippocampus (PMID 34405727)
- [Ethanol affects unsaturated fatty acid biosynthetic process] which results in decreased abundance of the compound, in Hippocampus, Entorhinal Cortex (PMID 25029343)
- resolvin D1 inhibits the reaction [[Cadmium Chloride affects unsaturated fatty acid biosynthetic process] which results in decreased abundance of the compound], in Hippocampus (PMID 34405727)
- [Tunicamycin affects unsaturated fatty acid biosynthetic process] which results in decreased abundance of the compound, in Liver (PMID 29027487)
- ursodoxicoltaurine inhibits the reaction [[Tunicamycin affects unsaturated fatty acid biosynthetic process] which results in decreased abundance of the compound], in Liver (PMID 29027487)
- [paclobutrazol affects unsaturated fatty acid metabolic process] which results in increased abundance of the compound, in Serum (PMID 35298131)

Compound: Docosahexaenoic Acids (MeSH D004281)
